Relations of Homo sapiens NOL11 in Comparative Toxicogenomics Database, through Pathway Commons
This database curates links between chemicals and genes. Its gene-to-gene pairs are inferred by rule, often only because both genes are linked to the same chemical, so the cited papers may not show a direct effect.

NOL11 has its expression controlled by FGF2 [PMID 37664457]; INS [PMID 28628672].
NOL11 has its state changed by OGA.
NOL11 is affected by 2-methylcholine [PMID 21179406]; 3-isobutyl-1-methyl-7H-xanthine [PMID 28628672]; CGP 52608 [PMID 28238834]; Delta(9)-tetrahydrocannabinol [PMID 29691375]; aflatoxin B1 [PMID 27153756]; all-trans-retinoic acid [PMID 33167477]; atrazine [PMID 22378314]; benzo[a]pyrene diol epoxide I [PMID 19150397, 20382639]; bisphenol A [PMID 29275510, 37567409]; bisphenol F [PMID 28628672]; copper(II) sulfate [PMID 19549813]; dexamethasone [PMID 28628672]; dicrotophos [PMID 28302478]; doxorubicin [PMID 29803840]; enzyme inhibitor [PMID 23301498]; indometacin [PMID 28628672]; ivermectin [PMID 32959892]; kojic acid [PMID 16595896]; ribonucleotide; sunitinib [PMID 31533062]; temozolomide [PMID 31758290]; trichostatin A [PMID 28542535]; urethane [PMID 28818685]; valproic acid [PMID 23179753, 27188386].
NOL11 is in a complex with RORA.